# Uncharacterized HTH-type transcriptional regulator YpdC (ypdC, b2382, UniProt P77396)

Organism: Escherichia coli K-12 MG1655
General function: transcription, DNA-templated

## Gene Ontology
Function: sequence-specific DNA binding; sequence-specific DNA binding transcription factor activity; transcription, DNA-templated